Organism: Nitratiruptor sp. (strain SB155-2)

Sub-pathway: L-isoleucine from 2-oxobutanoate
Step 2 of 4: Ketol-acid reductoisomerase (NADP(+)), gene ilvC (NIS_1161), UniProt A6Q461, EC 1.1.1.86
  (2R)-2,3-dihydroxy-3-methylbutanoate + NADP(+) = (2S)-2-acetolactate + NADPH + H(+) [RHEA:22068]
  (2R,3R)-2,3-dihydroxy-3-methylpentanoate + NADP(+) = (S)-2-ethyl-2-hydroxy-3-oxobutanoate + NADPH + H(+) [RHEA:13493]
  Cofactors: Mg(2+)
  Function: Involved in the biosynthesis of branched-chain amino acids (BCAA). Catalyzes an alkyl-migration followed by a ketol-acid reduction of (S)-2-acetolactate (S2AL) to yield (R)-2,3-dihydroxy-isovalerate. In the isomerase reaction, S2AL is rearranged via a Mg-dependent methyl migration to produce 3-hydroxy-3-methyl-2-ketobutyrate (HMKB). In the reductase reaction, this 2-ketoacid undergoes a metal-dependent reduction by NADPH to yield (R)-2,3-dihydroxy-isovalerate.
  Evidence for the pathway: by sequence model
Step 3 of 4: Dihydroxy-acid dehydratase, gene ilvD (NIS_0126), UniProt A6Q182, EC 4.2.1.9
  (2R)-2,3-dihydroxy-3-methylbutanoate => 3-methyl-2-oxobutanoate + H2O [RHEA:24809]
  (2R,3R)-2,3-dihydroxy-3-methylpentanoate => (S)-3-methyl-2-oxopentanoate + H2O [RHEA:27694]
  Cofactors: [2Fe-2S] cluster, Mg(2+)
  Evidence for the pathway: by sequence model

Pathway: L-isoleucine biosynthesis (amino-acid biosynthesis) in Nitratiruptor sp. (strain SB155-2).
